PSMD6 (Homo sapiens): relations recorded in Comparative Toxicogenomics Database
Gene-to-gene relations here were derived automatically, often by joining two papers through a shared chemical. They need not mean that one gene acts on the other.

PSMD6 has its state changed by AQP7 [PMID 11972053, 32406909]; AQP9 [PMID 11972053, 19341753, 32406909]; AS3MT [PMID 28537708, 32406909]; CTSL [PMID 23968587, 32406909]; GSTO1 [PMID 16930657, 32406909]; PNP [PMID 12928150, 19248796, 32406909]; SLCO1B1 [PMID 16479312, 32406909].
PSMD6 is affected by 1-chloro-2,4-dinitrobenzene; 17beta-estradiol [PMID 16514628]; 17beta-hydroxy-17-methylestra-4,9,11-trien-3-one [PMID 17010196]; N-benzyloxycarbonyl-L-leucyl-L-leucyl-L-leucinal [PMID 31806706]; Resveratrol [PMID 23557933]; Selenium [PMID 19244175]; afimoxifene [PMID 16514628]; arsenite(3-) [PMID 32406909]; bis(2-chloroethyl) sulfide [PMID 12884408]; bisphenol A [PMID 29275510]; bisphenol F [PMID 34186270]; cadmium dichloride [PMID 18261755]; cobalt dichloride [PMID 19320972, 19376846]; copper(II) sulfate [PMID 19549813]; crocidolite asbestos [PMID 29523930]; dicrotophos [PMID 28302478]; fulvestrant [PMID 16514628]; ivermectin [PMID 32959892]; nickel atom [PMID 25583101]; raloxifene hydrochloride [PMID 16514628]; ribonucleotide; valproic acid [PMID 23179753, 25979313]; vorinostat [PMID 27188386].
PSMD6 is in a complex with G3BP1.